Curated chemical-gene interactions, Comparative Toxicogenomics Database
Organism: Rattus norvegicus

Effects on cell and tissue processes:
- [Okadaic Acid results in increased response to xenobiotic stimulus] which results in increased abundance of the compound, in Feces (PMID 35037095)

Compound: coproporphyrin III (MeSH C026971)
